Caption: The shaded area shows a pathway that includes Ni-L as an intermediate, in which the proton has started its migration before electron transfer.
Paper: Discovery of Dark pH-Dependent H+ Migration in a [NiFe]-Hydrogenase and Its Mechanistic Relevance: Mobilizing the Hydrido Ligand of the Ni-C Intermediate. Bonnie J. Murphy, et al. J Am Chem Soc. 2015 Jul 8;137(26):8484-8489. PMC4500644, SF1
Pathway figure: Discovery of Dark pH-Dependent H+ Migration in a [NiFe]-Hydrogenase and Its Mechanistic Relevance: Mobilizing the Hydrido Ligand of the Ni-C Intermediate
